B4GALNT2
Organism: Homo sapiens
Identifier: Q8NHY0
Protein name: N-acetylneuraminylgalactosylglucosyl-glucoside beta-1,4-N- acetylgalactosaminyltransferase 2

Regulation collected from pathway and interaction resources:
1. Transcription factors without a cited paper, each regulates transcription of B4GALNT2: ESR1 [PAZAR, RegNetwork, TRED, DoRothEA confidence A]

Intercellular roles and location: intracellular, transmembrane, transmembrane predicted